Organism: Pseudomonas fluorescens (strain Pf0-1)

Member: Glucans biosynthesis protein D, gene opgD (Pfl01_1038), UniProt Q3KHH5
  Location: Periplasm
  Function: Probably involved in the control of the structural glucose backbone of osmoregulated periplasmic glucans (OPGs).
  Evidence for the pathway: by sequence model
Member: Glucans biosynthesis glucosyltransferase H, gene opgH (Pfl01_0374), UniProt Q3KJD8, EC 2.4.1.-
  Location: Cell inner membrane; Multi-pass membrane protein
  Function: Involved in the biosynthesis of osmoregulated periplasmic glucans (OPGs).
  Evidence for the pathway: by sequence model

Pathway: osmoregulated periplasmic glucan (OPG) biosynthesis (glycan metabolism) in Pseudomonas fluorescens (strain Pf0-1).
